Automatic matches of the figure's words to Homo sapiens gene names (unchecked): MTOR, ENDOG, RPTOR, MYC, VPS13D, PIK3CD, TSC1, CSNK1A1, NAPG, PHACTR4, GIT1, PIK3R4, RRAGA, APBB1, LAMTOR3, RRAGC, RAB3GAP1, CEP192, TSC2, PIK3CB, EIF4EBP2, PIK3CA, CGN, EML4, TBKBP1, AKT1S1, CUL7, MYO18A, RICTOR, ETV6, PRKAA1, CARD11, RPS6KB1, DEPTOR, SEC13, MLST8, RRAGD, TTI1, SEH1L, EIF4EBP1, MAPKAP1, IRS1, PEAK1, CAPN1, TNS3, TNS1, HAX1, DNM2, LIMD1, ASAP1, LAMTOR2, LIMS1, RSU1, INPPL1, PARVA, PXN, PPP2CA, RHEB, ENAH, ARHGEF7, TLN1, ABI1, PRKACA, EIF3F, LPP, ARPC2, RPS6, DNAJB1, EIF4E, CALD1, SLC3A2, AKR1B1, SQSTM1, ATP6V1B2, ANXA6, PRDX6, RHOA, GRB2, SOD1, AP2A2, AP2S1, GNAI3, CAB39, TCIRG1, ARL8A, GRB10, LAMTOR1, VPS35, IGF2R, IKBKB, DAB2, PDGFRB, SRC, KANK2, VAMP8, NSF, ANXA1, LYN, CLIP1, TLR9, SNAP23, LAMP1, GSK3B, EIF4B
Automatic matches of the figure's words to Mus musculus gene names (unchecked): Mtor, Endog, Rptor, Myc, Vps13d, Pik3cd, tor, Tsc1, Csnk1a1, Napg, Phactr4, Git1, Pik3r4, Rraga, Apbb1, Lamtor3, Rragc, Rab3gap1, Cep192, Tsc2, Pik3cb, Eif4ebp2, Pik3ca, Cgn, Eml4, Tbkbp1, Akt1s1, Cul7, Myo18a, Rictor, Etv6, Prkaa1, Card11, Rps6kb1, Deptor, Sec13, Mlst8, Rragd, Tti1, Seh1l, Eif4ebp1, Mapkap1, Irs1, Peak1, Capn1, Tns3, Tns1, Hax1, Dnm2, Limd1, Asap1, Lamtor2, Lims1, Rsu1, Inppl1, Parva, Pxn, Ppp2ca, Rheb, Enah, Arhgef7, Tln1, Abi1, Prkaca, Eif3f, Lpp, Arpc2, Rps6, Dnajb1, Eif4e, Cald1, Slc3a2, Akr1b1, Sqstm1, Atp6v1b2, Anxa6, Prdx6, Rhoa, Grb2, Sod1, Ap2a2, Ap2s1, Gnai3, Cab39, Tcirg1, Arl8a, Grb10, Lamtor1, Vps35, Igf2r, Ikbkb, Dab2, Pdgfrb, Src, Kank2, Vamp8, Nsf, Anxa1, Lyn, Clip1, Tlr9, Snap23, Lamp1, Gsk3b, Eif4b

Caption: RPTOR BioID2 reveals spatial association between mTORC1 and FAs. (A) Immunostaining of RPTOR-BioID2-expressing U2OS cells treated with 50 µM biotin overnight. Cells were stained for biotin and myc-tagged RPTR. Scale bars, 20 µm (insets, 10 µm). Nuclei were visualized with DAPI. (B) Representative immunoblots of streptavidin pull-downs following 50 µM biotin incubation overnight (left) and immunoprecipitation (IP) with anti-mTOR antibody (right). WCL, whole-cell lysate. (C) Unsupervised analysis of RPTOR BioID samples (BioID2-based proximity labeling) quantified by MS. Hierarchical cluster analysis of Spearman rank correlation coefficients of pairwise comparisons for all samples analyzed by MS (P < 2 × 10−127, Spearman’s test; left). Principal-component analysis of samples analyzed by MS (right). The first two principal components account for 88.6% of the total variance of the dataset. (D) Enrichment of noncontaminant proteins specifically enriched in RPTOR BioID samples (n = 4 independent experiments; P < 0.01, two-sided Welch’s t test with permutation-based FDR correction, artificial within groups variance = 2). Proteins enriched by at least 256-fold or with P < 10−6 (two-sided Welch’s t test) are labeled; enriched TOR signaling components (Gene Ontology accession 0031929) are labeled in bold. Putative contaminant proteins are indicated by gray crosses. (E) Interaction network analysis of TOR signaling components identified in U2OS cells by RPTOR BioID and MS. (F and G) KEGG pathway gene set enrichment analysis and Gene Ontology biological process overrepresentation enrichment analysis of noncontaminant proteins specifically enriched in RPTOR BioID samples. Biological processes enriched with P < 10−9 (hypergeometric test with Benjamini–Hochberg correction; F) and pathways enriched with P < 0.0001 (Kolmogorov–Smirnov test with FDR correction; G) are shown. (H) Interaction network analysis of RPTOR-proximal adhesome components identified by RPTOR BioID. (I) Diagrammatic representation of mTORC1 and lysosomal proteins identified in meta-adhesome datasets. See and for more details. (J and K) Interaction network analysis of reported physical and predicted protein–protein interactions and pathway associations between mTOR signaling pathway components (J) and lysosome-associated proteins (K) detected in adhesion complex proteomes (meta-adhesome datasets). See and for additional details. (L) Identification of adhesion proteins significantly enriched in the RPTOR BioID2 dataset that were also identified in published BioID datasets of the FA proteins paxillin and kindlin-2 in mouse pancreatic fibroblasts ().
Paper: mTORC1 activity is supported by spatial association with focal adhesions. Yoana Rabanal-Ruiz, et al. J Cell Biol. 2021 May 3;220(5):e202004010. PMC7923692, F1
Pathway figure: RPTOR BioID2 reveals spatial association between mTORC1 and FAs
